nudc (ZFIN:ZDB-GENE-040426-899)
GO-CAM causal activity model. Organism: Danio rerio.

Annotated activities:
- nudc acts causally upstream of or within cilium assembly [PMID 26704451]
- nudc acts causally upstream of or within determination of heart left/right asymmetry [PMID 26704451]